superpathway of quinolone and alkylquinolone biosynthesis

Source: MetaCyc pathway diagram

Identifier: PWY-6662

Processes:
1. chorismate + gln <=> H+ + anthranilate + pyruvate + glu
   catalysed by: anthranilate synthase (TrpE, TrpGD); anthranilate synthase (TrpE, TrpD) (needs or is activated by Mg2+) (inhibited by 7-methyl-L-tryptophan, trp); PhnAB (PhnB, PhnA); anthranilate synthase (anthranilate synthase α subunit, anthranilate synthase β subunit); anthranilate synthase (TrpE, TrpG) (inhibited by trp); anthranilate synthase (TrpG, TrpE)
2. anthranilate + coenzyme A + ATP <=> anthraniloyl-CoA + AMP + diphosphate
   catalysed by: aerobic 2-aminobenzoate-CoA ligase type 2; aerobic 2-aminobenzoate-CoA ligase type I; PqsA; RauF; benzoate-CoA ligase; anaerobic aminobenzoate-CoA ligase; benzoate-CoA ligase (anaerobic); anthranilate-CoA ligase
3. a [PqsD protein]-L-cysteine + anthraniloyl-CoA => coenzyme A + a [PqsD protein]-S-anthraniloyl-L-cysteine
4. a [PqsD protein]-S-anthraniloyl-L-cysteine + malonyl-CoA + H+ => a [PqsD protein]-L-cysteine + CO2 + (2-aminobenzoyl)acetyl-CoA
5. (2-aminobenzoyl)acetyl-CoA + H2O => coenzyme A + (2-aminobenzoyl)acetate + H+
   catalysed by: PqsE
6. a [PqsC protein]-L-cysteine + octanoyl-CoA => coenzyme A + a [PqsC protein]-S-octanoyl-L-cysteine
7. a [PqsC protein]-S-octanoyl-L-cysteine + H+ + (2-aminobenzoyl)acetate => 1-(2-aminophenyl)decane-1,3-dione + CO2 + a [PqsC protein]-L-cysteine
8. 1-(2-aminophenyl)decane-1,3-dione => 2-heptyl-4-quinolone + H2O
9. H+ + 2-heptyl-4-quinolone + NADH + O2 => 2-heptyl-3-hydroxy-4-quinolone + NAD+ + H2O
   catalysed by: PqsH
10. (2-aminobenzoyl)acetyl-CoA => 4-hydroxy-2(1H)-quinolone + coenzyme A
